NPFFR2: pathway-derived functional interactions
Reactome functional interaction network. Organism: Homo sapiens.

- NPFFR2 is acted on by [catalysis, shared input] CYSLTR1, CYSLTR2.
- NPFFR2 is functionally linked, without direction, to [same complex, shared input] GNA11, GNA14, GNA15, GNAQ, GNB1, GNG2, NPFF.